Na+/glucose cotransporter (gene SGLT1, UniProt Q8MKB7, BMDBP02157)

Organism: Bos taurus
Type: enzyme
General function: Involved in glucose transmembrane transporter activity

Associated metabolites
D-Glucose; Sodium